GDP-L-galactose/GDP-D-glucose: hexose 1-phosphate guanylyltransferase
Rhea reaction RHEA:65708

Enzyme classification: EC 2.7.7.69, GDP-L-galactose/GDP-D-glucose: hexose 1-phosphate guanylyltransferase
Equation: GDP-beta-L-galactose + alpha-D-mannose 1-phosphate = beta-L-galactose 1-phosphate + GDP-alpha-D-mannose
Left side:
- GDP-beta-L-galactose [GDP-β-L-galactose(2−)]: CHEBI:61454; formula C16H23N5O16P2, charge -2; SMILES Nc1nc2c(ncn2[C@@H]2O[C@H](COP(=O)([O-])OP(=O)([O-])O[C@H]3O[C@@H](CO)[C@@H](O)[C@@H](O)[C@@H]3O)[C@@H](O)[C@H]2O)c(=O)[nH]1
- alpha-D-mannose 1-phosphate [α-D-mannose 1-phosphate(2−)]: CHEBI:58409; formula C6H11O9P, charge -2; SMILES O=P([O-])([O-])O[C@H]1O[C@H](CO)[C@@H](O)[C@H](O)[C@@H]1O
Right side:
- beta-L-galactose 1-phosphate [β-L-galactose 1-phosphate(2−)]: CHEBI:75522; formula C6H11O9P, charge -2; SMILES O=P([O-])([O-])O[C@H]1O[C@@H](CO)[C@@H](O)[C@@H](O)[C@@H]1O
- GDP-alpha-D-mannose [GDP-α-D-mannose(2−)]: CHEBI:57527; formula C16H23N5O16P2, charge -2; SMILES Nc1nc2c(ncn2[C@@H]2O[C@H](COP(=O)([O-])OP(=O)([O-])O[C@H]3O[C@H](CO)[C@@H](O)[C@H](O)[C@@H]3O)[C@@H](O)[C@H]2O)c(=O)[nH]1
Reaction SMILES (left to right): NC1=NC2=C(/N=C\N2[C@@H]2O[C@H](COP(=O)([O-])OP(=O)([O-])O[C@H]3O[C@@H](CO)[C@@H](O)[C@@H](O)[C@@H]3O)[C@@H](O)[C@H]2O)C(=O)N1.O=P([O-])([O-])O[C@H]1O[C@H](CO)[C@@H](O)[C@H](O)[C@@H]1O>>O=P([O-])([O-])O[C@H]1O[C@@H](CO)[C@@H](O)[C@@H](O)[C@@H]1O.NC1=NC2=C(N=CN2[C@@H]2O[C@H](COP(=O)([O-])OP(=O)([O-])O[C@H]3O[C@H](CO)[C@@H](O)[C@H](O)[C@@H]3O)[C@@H](O)[C@H]2O)C(=O)N1
Status: approved, chemically balanced.
Gene Ontology function: GO:0010471 GDP-galactose:mannose-1-phosphate guanylyltransferase activity
Cross-references: MetaCyc RXN4FS-12

Literature: PMID:18463094, PMID:17462988, PMID:17485667, PMID:17877701
